Reaction: H2O + O2 + L-Noradrenaline <-> NH3 + H2O2 + 3,4-Dihydroxymandelaldehyde (SABIO-RK)